Possible Homo sapiens genes, matched automatically to the figure's text: SAT1, KLK3, SH2B2, COX6B1, SOX21, SOX3

Caption: Schema of the main metabolic pathways. The colors and shapes indicate the sample (V2: red circle, M4M5 yellow square, M6 blue triangle), full shapes represent bacterial transcript annotations, empty shapes the transcripts assigned to archaea. Brackets are used for partial restrictions due to missing transcripts of subunits. A Main carbon cycling pathways annotated: rTCA cycle, Calvin-Benson-Bassham (CBB) cycle, aerobic CO oxidation pathway, and coenzyme F420 synthesis pathway. B Sulfur oxidation genes and sulfur-associated cycling pathways. Red arrow: assimilatory sulfate reduction; yellow arrow: dissimilatory sulfate reduction; pink arrow: thiosulfate oxidation (SOX system)
Paper: Uncovering transcriptional processes in microbial communities adapted to differing saline conditions in salt-weathered historic buildings. Lukas Fürnwein, et al. Microbiome. 2026;14(NA). PMC13326497, F5
Pathway figure: Schema of the main metabolic pathways
